Drug: Sitagliptin phosphate (JAN)
KEGG drug D12294

Properties
* Formula: C16H15F6N5O. H3PO4
* Exact mass: 505.0950
* Mol weight: 505.31

Efficacy
* Antidiabetic, Dipeptidyl peptidase-4 (DPP-4) inhibitor

Targets
* DPP4 (CD26)

Pathways of the targets
* Protein digestion and absorption (hsa04974)

Class
* Antidiabetic agent
* DG02044  Hypoglycemic agent
* DG01601  DPP-4 inhibitor

Classification
* Anatomical Therapeutic Chemical (ATC) classification > A ALIMENTARY TRACT AND METABOLISM > A10 DRUGS USED IN DIABETES > A10B BLOOD GLUCOSE LOWERING DRUGS, EXCL. INSULINS > A10BH Dipeptidyl peptidase 4 (DPP-4) inhibitors > A10BH01 Sitagliptin
* Therapeutic category of drugs in Japan > 3  Agents affecting metabolism > 39  Other agents affecting metabolism > 396  Antidiabetic agents > 3969  Others
* Drug groups > Antidiabetic agent > DG02044  Hypoglycemic agent > DG01601  DPP-4 inhibitor > DG00118  Sitagliptin
* Target-based classification of drugs > Peptidases and inhibitors > Serine peptidases > Prolyl oligopeptidase family > DPP4 (CD26)

Comment
* Therapeutic category: 3969
* ATC code: A10BH01
* Chemical structure group: DG00118
* Product (DG00118): D08516<US> D06645<JP/US> D12294<JP> D13055<US>
* Product (mixture): D10261<US> D11064<JP> D11066<US>

Cross-references
* CAS: 654671-78-0
* PubChem: 497620707
